YPR015C (SGD:S000006219)
GO-CAM causal activity model. Organism: Saccharomyces cerevisiae S288C.

Annotated activities:
- YPR015C has zinc ion binding [PMID 30358795]
Other statements:
- YPR015C has no recorded location [GO_REF:0000015]